Glycine (made or released through SLC6A9+SHMT2)
Organism: Homo sapiens

Receptors in cell-cell communication lists:
GLRA1+GLRB: listed by CellPhoneDB v5; Signaling by Glycine; ligand-receptor
GLRA2 (Glycine receptor subunit alpha-2): listed by CellPhoneDB v5; Signaling by Glycine; ligand-receptor